MNXR113969: L-threonylcarbamoyladenylate:adenine in tRNA N6-L-threonylcarbamoyltransferase

Reaction: L-threonylcarbamoyladenylate (MNXM145767) + tRNA adenine (MNXM740275) = N6-L-Threonylcarbamoyladenine in tRNA (MNXM147520) + AMP (MNXM728294)
Mass and charge balanced.
Compounds:
- L-threonylcarbamoyladenylate (MNXM145767; chebi:73682), C15H19N6O11P, charge -2, SMILES C[C@@H](O)[C@H](NC(=O)OP(=O)([O-])OC[C@H]1O[C@@H](N2C=NC3=C2N=CN=C3N)[C@H](O)[C@@H]1O)C(=O)[O-]
- tRNA adenine (MNXM740275; keggC:C17324), C20H30N5O19P3*2, charge 0, SMILES [*][C@@H]1O[C@H](COP(=O)(O)O[C@H]2[C@@H](O)[C@H](N3C=NC4=C(N)N=CN=C43)O[C@@H]2COP(=O)(O)O[C@H]2[C@@H](O)[C@H]([*])O[C@@H]2COP(=O)(O)O)[C@@H](O)[C@H]1O
- N6-L-Threonylcarbamoyladenine in tRNA (MNXM147520; keggC:C20751), C25H37N6O23P3*2, charge 0, SMILES [*][C@@H]1O[C@H](COP(=O)(O)O[C@H]2[C@@H](O)[C@H](N3C=NC4=C(NC(=O)N[C@H](C(=O)O)[C@@H](C)O)N=CN=C43)O[C@@H]2COP(=O)(O)O[C@H]2[C@@H](O)[C@H]([*])O[C@@H]2COP(=O)(O)O)[C@@H](O)[C@H]1O
- AMP (MNXM728294; chebi:456215), C10H12N5O7P, charge -2, SMILES NC1=NC=NC2=C1N=CN2[C@@H]1O[C@H](COP(=O)([O-])[O-])[C@@H](O)[C@H]1O
EC numbers: 2.3.1.234 (N(6)-L-threonylcarbamoyladenine synthase)

The same reaction in each source database:
- KEGG R10648 (L-threonylcarbamoyladenylate:adenine in tRNA N6-L-threonylcarbamoyltransferase): L-Threonylcarbamoyladenylate + tRNA adenine <=> AMP + N6-L-Threonylcarbamoyladenine in tRNA
